EC 2.5.1.28: dimethylallylcistransferase (BRENDA)
Reaction: dimethylallyl diphosphate + isopentenyl diphosphate = diphosphate + neryl diphosphate
Class: Transferases > Transferring alkyl or aryl groups, other than methyl groups > Transferring alkyl or aryl groups, other than methyl groups (only sub-subclass identified to date)
Synonyms: NDPS1, neryl diphosphate synthase, neryl-diphosphate synthase, short-chain cis-prenyldiphosphate synthase, short-chain CPT
MetaCyc pathways: nerol biosynthesis; trichome monoterpenes biosynthesis

Protein in Solanum habrochaites: W0J9X7 (monoterpene-producing accession LA2409, gene NDPS1 of the CPT1 locus) [Surmacz 2014]
Natural substrates and products in Solanum habrochaites: dimethylallyl diphosphate + isopentenyl diphosphate -> diphosphate + neryl diphosphate [Surmacz 2014]
Substrates and products in Solanum habrochaites: the relative positioning of aromatic amino acid residues at positions 100 and 107 determines the ability of these enzymes to synthesize neryl diphosphate or (2Z,6Z)-farnesyl diphosphate [Surmacz 2014]; neryl diphosphate + isopentenyl diphosphate -> diphosphate + (2Z,6Z)-farnesyl diphosphate (mutant NDPS1-M10) [Surmacz 2014]
Metals and ions in Solanum habrochaites: Mg2+ (required) [Surmacz 2014]
KM in Solanum habrochaites: 0.014 mM for neryl diphosphate (pH 7.6, 30°C, mutant NDPS1-M10) [Surmacz 2014]; 0.047 mM for dimethylallyl diphosphate (pH 7.6, 30°C, mutant NDPS1-M10) [Surmacz 2014]; 0.054 mM for dimethylallyl diphosphate (pH 7.6, 30°C, mutant NDPS1-M4) [Surmacz 2014]; 0.097 mM for neryl diphosphate (pH 7.6, 30°C, mutant NDPS1-M4) [Surmacz 2014]; 0.111 mM for isopentenyl diphosphate (pH 7.6, 30°C, mutant NDPS1-M4) [Surmacz 2014]; 0.112 mM for dimethylallyl diphosphate (pH 7.6, 30°C, wild-type enzyme) [Surmacz 2014]; 0.14 mM for isopentenyl diphosphate (pH 7.6, 30°C, wild-type enzyme) [Surmacz 2014]; 0.157 mM for isopentenyl diphosphate (pH 7.6, 30°C, mutant NDPS1-M10) [Surmacz 2014]
kcat in Solanum habrochaites: 0.0064 s-1 for dimethylallyl diphosphate (pH 7.6, 30°C, mutant NDPS1-M10) [Surmacz 2014]; 0.011 s-1 for isopentenyl diphosphate (pH 7.6, 30°C, mutant NDPS1-M10) [Surmacz 2014]; 0.026 s-1 for dimethylallyl diphosphate (pH 7.6, 30°C, wild-type enzyme) [Surmacz 2014]; 0.047 s-1 for isopentenyl diphosphate (pH 7.6, 30°C, wild-type enzyme) [Surmacz 2014]; 0.088 s-1 for dimethylallyl diphosphate (pH 7.6, 30°C, mutant NDPS1-M4) [Surmacz 2014]; 0.16 s-1 for isopentenyl diphosphate (pH 7.6, 30°C, mutant NDPS1-M4) [Surmacz 2014]; 0.18 s-1 for neryl diphosphate (pH 7.6, 30°C, mutant NDPS1-M4) [Surmacz 2014]; 3.7 s-1 for neryl diphosphate (pH 7.6, 30°C, mutant NDPS1-M10) [Surmacz 2014]
kcat/KM in Solanum habrochaites: 0.15 mM-1 s-1 for dimethylallyl diphosphate (pH 7.6, 30°C, mutant NDPS1-M10) [Surmacz 2014]; 0.23 mM-1 s-1 for dimethylallyl diphosphate (pH 7.6, 30°C, wild-type enzyme) [Surmacz 2014]; 0.28 mM-1 s-1 for neryl diphosphate (pH 7.6, 30°C, mutant NDPS1-M10) [Surmacz 2014]; 0.33 mM-1 s-1 for isopentenyl diphosphate (pH 7.6, 30°C, wild-type enzyme) [Surmacz 2014]; 0.74 mM-1 s-1 for isopentenyl diphosphate (pH 7.6, 30°C, mutant NDPS1-M10) [Surmacz 2014]; 1.6 mM-1 s-1 for dimethylallyl diphosphate (pH 7.6, 30°C, mutant NDPS1-M4) [Surmacz 2014]; 1.8 mM-1 s-1 for isopentenyl diphosphate (pH 7.6, 30°C, mutant NDPS1-M4) [Surmacz 2014]; 1.8 mM-1 s-1 for neryl diphosphate (pH 7.6, 30°C, mutant NDPS1-M4) [Surmacz 2014]
Function in Solanum habrochaites: evolution (biochemical evolution of terpene biosynthesis in the glandular trichomes of Solanum species, comparative sequence analysis and evolutionary relationship of NDPS1 and (2Z,6Z)-farnesyl diphosphate synthase (EC 2.5.1.92, zFPS), cDNAs from the CPT1 locus, phylogenetic analysis, overview) [Surmacz 2014]; homology modeling and three-dimensional structure [Surmacz 2014]
Localisation in Solanum habrochaites: chloroplast [Surmacz 2014]
Source tissue in Solanum habrochaites: glandular trichome (type VI glandular trichome) [Surmacz 2014]
Variants in Solanum habrochaites: E98D/Y100S/I106L/I107F (site-directed mutagenesis, mutant M4) [Surmacz 2014]; E98D/Y100S/I107F (site-directed mutagenesis, mutant M3V2) [Surmacz 2014]; change of 10 residues that correlate with changes in substrate in NDPS1 from accession LA2409 to those found in zFPS, EC 2.5.1.92, from accession LA1393 (Pro/Ser-45, which corresponds to the second residue in the predicted mature protein, is excluded), and reciprocal changes in zFPS (LA1393). The two resulting recombinant proteins are named NDPS1-M10 and zFPS-M10. The NDPS1-M10 mutant variant is able to utilize dimethylallyl diphosphate and isopentenyl diphosphate to synthesize Z,Z-farnesyl diphosphate at levels that are similar to that of the zFPS enzyme from accession LA1393. The ability of mutant NDPS1-M10 to synthesize Z,Z-farnesyl diphosphate coincides with a greatly reduced ability to synthesize neryl diphosphate [Surmacz 2014]; Y100S/I106L/I107F (site-directed mutagenesis, mutant M3V1) [Surmacz 2014]; Y100S/I107F (site-directed mutagenesis, mutant M2) [Surmacz 2014]
pH optimum in Solanum habrochaites: 7.6 (assay at) [Surmacz 2014]
Temperature optimum in Solanum habrochaites: 30 °C (assay at) [Surmacz 2014]
Cloning in Solanum habrochaites: gene NDPS1 of the CPT1 locus, DNA and amino acid sequence determination and analysis, sequence comparisons and phylogenetic analysis, functional expression of codon-optimized synthetic version of CPT1 of accession LA2409, a monoterpene-producing accession, recombinant expression of His-tagged wild-type and mutant enzymes in Escherichia coli [Surmacz 2014]
Purification in Solanum habrochaites: recombinant His-tagged wild-type and mutant enzymes from Escherichia coli by nickel affinity chromatography [Surmacz 2014]
Names used in Solanum habrochaites: NDPS1 [Surmacz 2014]; neryl diphosphate synthase 1 [Surmacz 2014]

Protein in Solanum lycopersicum: CPT1 (C1K5M2) [Schilmiller 2009]; CPT1 (C1K5M2) (gene SlCPT1) [Akhtar 2013]
Natural substrates and products in Solanum lycopersicum: dimethylallyl diphosphate + isopentenyl diphosphate -> diphosphate + neryl diphosphate [Akhtar 2013]
Substrates and products in Solanum lycopersicum: dimethylallyl diphosphate + isopentenyl diphosphate -> diphosphate + neryl diphosphate [Schilmiller 2009]; dimethylallyl diphosphate + isopentenyl diphosphate -> diphosphate + neryl diphosphate (dimethylallyl diphosphate is the preferred substrate) [Akhtar 2013]
KM in Solanum lycopersicum: 0.152 mM for isopentenyl diphosphate (pH 8.0, 30°C) [Schilmiller 2009]; 0.177 mM for dimethylallyl diphosphate (pH 8.0, 30°C) [Schilmiller 2009]
kcat in Solanum lycopersicum: 0.2 s-1 for dimethylallyl diphosphate (pH 8.0, 30°C) [Schilmiller 2009]
kcat/KM in Solanum lycopersicum: 1.04 mM-1 s-1 for dimethylallyl diphosphate (pH 8.0, 30°C) [Schilmiller 2009]; 1.39 mM-1 s-1 for isopentenyl diphosphate (pH 8.0, 30°C) [Schilmiller 2009]
Function in Solanum lycopersicum: evolution (gene SlCPT1 encoding the NDPS1 belongs to the CPT gene family. All the short-chain CPT genes from tomato, i.e. SlCPT1, SlCPT2 and SlCPT6, are closely linked to terpene synthase gene clusters. NDPS1 belongs to the short-chain cis-prenyldiphosphate synthases) [Akhtar 2013]; malfunction (RNAi-mediated suppression of NDPS1 leads to a large decrease in beta-phellandrene, which is produced from neryl diphosphate) [Akhtar 2013]; physiological function (NDPS1 catalyzes the formation of NPP, which is used as a substrate by beta-phellandrene synthase 1, PHS1, to produce beta-phellandrene and several other monoterpenes) [Akhtar 2013]
Localisation in Solanum lycopersicum: chloroplast (immunohistochemic analysis) [Akhtar 2013]
Source tissue in Solanum lycopersicum: trichome (glandular trichome) [Schilmiller 2009]; no expression of SlCPT1 in leaves, flowers, roots, and fruits [Akhtar 2013]; trichome (type VI trichomes of leaves and stems, high expression level of SlCPT1) [Akhtar 2013]
Variants in Solanum lycopersicum: constitutive and trichome-specific RNAi-mediated knockdown of NDPS1, RNAi-mediated suppression of NDPS1 with greater reductions achieved with the general 35S promoter compared to the trichome-specific MKS1 promoter, phenotypes, overview [Akhtar 2013]
Cloning in Solanum lycopersicum: gene SlCPT1, located on chromosome 8, and other gene of the CPT gene family, DNA and amino acid sequence determination and analysis, phylogenetic analysis [Akhtar 2013]
Names used in Solanum lycopersicum: neryl diphosphate synthase [Schilmiller 2009, Akhtar 2013]; NDPS1 [Akhtar 2013]; short-chain cis-prenyldiphosphate synthase [Akhtar 2013]; short-chain CPT [Akhtar 2013]

Protein in Pinus radiata: studied in [Beytia 1969]
Natural substrates and products in Pinus radiata: dimethylallyl diphosphate + isopentenyl diphosphate -> diphosphate + neryl diphosphate (the product neryl diphosphate may be the precursor of cyclic monoterpenes) [Beytia 1969]
Substrates and products in Pinus radiata: dimethylallyl diphosphate + isopentenyl diphosphate -> diphosphate + neryl diphosphate [Beytia 1969]
Localisation in Pinus radiata: soluble [Beytia 1969]
Source tissue in Pinus radiata: seedling [Beytia 1969]

Protein in Tanacetum vulgare: studied in [Banthorpe 1976]
Substrates and products in Tanacetum vulgare: dimethylallyl diphosphate + isopentenyl diphosphate -> diphosphate + neryl diphosphate [Banthorpe 1976]
Source tissue in Tanacetum vulgare: leaf [Banthorpe 1976]

Protein in Solanum lycopersicum MP-1: CPT1 (C1K5M2) (gene SlCPT1) [Akhtar 2013]
Natural substrates and products in Solanum lycopersicum MP-1: dimethylallyl diphosphate + isopentenyl diphosphate -> diphosphate + neryl diphosphate [Akhtar 2013]
Substrates and products in Solanum lycopersicum MP-1: dimethylallyl diphosphate + isopentenyl diphosphate -> diphosphate + neryl diphosphate (dimethylallyl diphosphate is the preferred substrate) [Akhtar 2013]

Protein in Phyllotreta striolata: A0A140AZ58 [Beran 2016]
Natural substrates and products in Phyllotreta striolata: dimethylallyl diphosphate + isopentenyl diphosphate -> diphosphate + neryl diphosphate [Beran 2016]
Names used in Phyllotreta striolata: PsIDS3 [Beran 2016]

References:
[Beytia 1969] Beytia, E.; Valenzuela, P.; Cori, O. Terpene biosynthesis: formation of nerol, geraniol, and other prenols by an enzyme system from Pinus radiata seedlings (1969), Arch. Biochem. Biophys., 129, 346-356.
[Banthorpe 1976] Banthorpe, D.V.; Bucknall, G.A.; Doonan, H.J.; Doonan, S.; Rowan, M.G. Biosynthesis of geraniol and nerol in cell-free extracts of Tanatecum vulgare (1976), Phytochemistry, 15, 91-100.
[Schilmiller 2009] Schilmiller, A.L.; Schauvinhold, I.; Larson, M.; Xu, R.; Charbonneau, A.L.; Schmidt, A.; Wilkerson, C.; Last, R.L.; Pichersky, E. Monoterpenes in the glandular trichomes of tomato are synthesized from a neryl diphosphate precursor rather than geranyl diphosphate (2009), Proc. Natl. Acad. Sci. USA, 106, 10865-10870.
[Akhtar 2013] Akhtar, T.A.; Matsuba, Y.; Schauvinhold, I.; Yu, G.; Lees, H.A.; Klein, S.E.; Pichersky, E. The tomato cis-prenyltransferase gene family (2013), Plant J., 73, 640-652.
[Surmacz 2014] Surmacz, L.; Plochocka, D.; Kania, M.; Danikiewicz, W.; Swiezewska, E. cis-Prenyltransferase atCPT6 produces a family of very short-chain polyisoprenoids in planta (2014), Biochim. Biophys. Acta, 1841, 240-250.
[Beran 2016] Beran, F.; Rahfeld, P.; Luck, K.; Nagel, R.; Vogel, H.; Wielsch, N.; Irmisch, S.; Ramasamy, S.; Gershenzon, J.; Heckel, D.G.; Koellner, T.G. Novel family of terpene synthases evolved from trans-isoprenyl diphosphate synthases in a flea beetle (2016), Proc. Natl. Acad. Sci. USA, 113, 2922-2927 .